Respiratory chain complex I (incomplete intermediate ND1, ND2, ND3, CIA30 assembly), mitochondrial

Organism: Homo sapiens

Subunits
NADH-ubiquinone oxidoreductase chain 1 (MT-ND1, UniProt P03886), EC 1.6.5.3. Core subunit of the mitochondrial membrane respiratory chain NADH dehydrogenase (Complex I) that is believed to belong to the minimal assembly required for catalysis. Complex I functions in the transfer of electrons from NADH to the respiratory chain. The immediate electron acceptor for the enzyme is believed to be ubiquinone (By similarity).
NADH-ubiquinone oxidoreductase chain 2 (MT-ND2, UniProt P03891), EC 1.6.5.3. Core subunit of the mitochondrial membrane respiratory chain NADH dehydrogenase (Complex I) that is believed to belong to the minimal assembly required for catalysis. Complex I functions in the transfer of electrons from NADH to the respiratory chain. The immediate electron acceptor for the enzyme is believed to be ubiquinone (By similarity).
NADH-ubiquinone oxidoreductase chain 3 (MT-ND3, UniProt P03897), EC 1.6.5.3. Core subunit of the mitochondrial membrane respiratory chain NADH dehydrogenase (Complex I) that is believed to belong to the minimal assembly required for catalysis. Complex I functions in the transfer of electrons from NADH to the respiratory chain. The immediate electron acceptor for the enzyme is believed to be ubiquinone (By similarity).
Complex I intermediate-associated protein 30, mitochondrial (NDUFAF1, UniProt Q9Y375). Chaperone protein involved in the assembly of the mitochondrial NADH:ubiquinone oxidoreductase complex (complex I)